(2E)-Hexadecenoyl-[acp] (cpd11477) in ModelSEED biochemistry

formula C27H49N2O8PRS, charge -2, mass 593.0; SMILES *[NH2+][C@@H](COP(=O)([O-])OCC(C)(C)[C@@H](O)C(=O)NCCC(=O)NCCSC(=O)/C=C/CCCCCCCCCCCCC)C(*)=O

Synonyms: 2-Hexadecenoyl-ACPs; O-(S-2E-hexadecenoylpantetheine-4'-phosphoryl)-L-serine residue; O-(S-2E-hexadecenoylpantetheine-4'-phosphoryl)-L-serine(1-) residue; O-(S-trans-hexadec-2-enoylpantetheine-4'-phosphoryl)-L-serine(1-) residue; a (2E)-hexadec-2-enoyl-[acp]; a trans hexadec-2-enoyl-[acyl-carrier protein]; a trans hexadecenoyl-[acp]; trans-Hexadec-2-enoyl-[acp]

KEGG C05763; MetaCyc 2-Hexadecenoyl-ACPs; ChEBI 78481; BiGG tpalm2eACP

Formed in:
- NAD + hexadecanoyl-acp <=> NADH + H+ + (2E)-Hexadecenoyl-[acp] (rxn05328, EC 1.3.1.9, 2.3.1.86)
- 2 H+ + R-3-hydroxypalmitoyl-acyl-carrierprotein- <=> H2O + (2E)-Hexadecenoyl-[acp] (rxn05332, EC 2.3.1.85, 2.3.1.86)
- NADP + hexadecanoyl-acp <=> NADPH + H+ + (2E)-Hexadecenoyl-[acp] (rxn05354, EC 1.3.1.10, 2.3.1.85)
- 3-hydroxypalmitoyl-acp <=> H2O + (2E)-Hexadecenoyl-[acp] (rxn12994)
- R-3-Hydroxypalmitoyl-ACPs <=> H2O + H+ + (2E)-Hexadecenoyl-[acp] (rxn18937, EC 4.2.1.61)
- (2E)-Hexadecenoyl-[acp] [inside] <=> (2E)-Hexadecenoyl-[acp] [outside] (rxn32732)
- (3R)-hydroxyhexadecanoyl-[ACP] <=> H2O + (2E)-Hexadecenoyl-[acp] (rxn51458)
Consumed in:
- NADH + H+ + (2E)-Hexadecenoyl-[acp] <=> NAD + Palmitoyl-ACP (rxn08392, EC 1.3.1.9)
- NADPH + H+ + (2E)-Hexadecenoyl-[acp] <=> NADP + Palmitoyl-ACP (rxn08393, EC 1.3.1.10, 1.3.1.39)